NOTCH1
Organism: Homo sapiens
Protein name: Neurogenic locus notch homolog protein 1

Ligands in cell-cell communication lists:
JAG1 (Protein jagged-1): listed by Baccin 2019 (via LIANA), CellCall (via LIANA), CellChatDB (via LIANA), CellChatDB v2, CellPhoneDB (via LIANA), CellPhoneDB v5, CellTalkDB, Cellinker (via LIANA), ConnectomeDB2025, EMBRACE (via LIANA), HPMR (via LIANA), ICELLNET (via LIANA), ICELLNET v2, Kirouac 2010 (via LIANA), LIANA consensus, LRdb, NicheNet v1, NicheNet v2, OmniPath ligrecextra, Pavlicev 2017, Qiao 2014, Ramilowski 2015, Raredon 2019, connectomeDB2020, iTALK; NOTCH signalling; cell-cell contact; Signaling by Notch; ligand-receptor; Notch pathway; plasma membrane ligand; inferred from the human pair; literature supported; stimulation; NOTCH; PMID 22353464, 15137944, 18292500, 16921404, 7697721, 11006133, 32820046, 23086448, 21071413, 18660822, 22363130, 21820430, 18495817, 17537801, 16713569, 18988627, 10958687, 22330899, 23331499
DLL1 (Delta-like protein 1): listed by Baccin 2019 (via LIANA), CellCall (via LIANA), CellChatDB (via LIANA), CellChatDB v2, CellPhoneDB (via LIANA), CellPhoneDB v5, CellTalkDB, Cellinker (via LIANA), ConnectomeDB2025, EMBRACE (via LIANA), ICELLNET (via LIANA), ICELLNET v2, Kirouac 2010 (via LIANA), LIANA consensus, LRdb, NicheNet v1, NicheNet v2, OmniPath ligrecextra, Pavlicev 2017, Qiao 2014, Ramilowski 2015, Raredon 2019, connectomeDB2020, iTALK; NOTCH signalling; cell-cell contact; Signaling by Notch; ligand-receptor; Notch pathway; plasma membrane ligand; inferred from the human pair; literature supported; stimulation; NOTCH; PMID 22353464, 21685328, 9819428, 11006133, 30289388, 32820046, 1006133, 17537801, 98194281, 16140393
JAG2 (Protein jagged-2): listed by Baccin 2019 (via LIANA), CellCall (via LIANA), CellChatDB (via LIANA), CellChatDB v2, CellPhoneDB (via LIANA), CellPhoneDB v5, CellTalkDB, Cellinker (via LIANA), ConnectomeDB2025, EMBRACE (via LIANA), ICELLNET (via LIANA), ICELLNET v2, Kirouac 2010 (via LIANA), LIANA consensus, LRdb, NicheNet v1, NicheNet v2, OmniPath ligrecextra, Pavlicev 2017, Qiao 2014, Ramilowski 2015, Raredon 2019, connectomeDB2020, iTALK; NOTCH signalling; cell-cell contact; Signaling by Notch; ligand-receptor; Notch pathway; plasma membrane ligand; inferred from the human pair; literature supported; stimulation; NOTCH; PMID 22353464, 22503540, 21352254, 16921404, 11006133, 32820046, 21071413, 9315665, 16713569, 18988627, 10958687, 23331499
DLL4 (Delta-like protein 4): listed by Baccin 2019 (via LIANA), CellCall (via LIANA), CellChatDB (via LIANA), CellChatDB v2, CellPhoneDB (via LIANA), CellPhoneDB v5, CellTalkDB, Cellinker (via LIANA), ConnectomeDB2025, EMBRACE (via LIANA), ICELLNET (via LIANA), ICELLNET v2, LIANA consensus, LRdb, NicheNet v1, NicheNet v2, OmniPath ligrecextra, Pavlicev 2017, Qiao 2014, Ramilowski 2015, Raredon 2019, connectomeDB2020, iTALK; NOTCH signalling; cell-cell contact; Signaling by Notch; ligand-receptor; Notch pathway; plasma membrane ligand; literature supported; stimulation; NOTCH; PMID 22353464, 15137944, 19494260, 16219802, 10837024, 11739188, 30289388, 32820046, 23331499, 18988627, 16140393, 16713569
DLL3 (Delta-like protein 3): listed by CellCall (via LIANA), CellChatDB (via LIANA), CellChatDB v2, CellPhoneDB (via LIANA), CellPhoneDB v5, CellTalkDB, Cellinker (via LIANA), EMBRACE (via LIANA), ICELLNET (via LIANA), ICELLNET v2, LIANA consensus, LRdb, NicheNet v1, NicheNet v2, OmniPath ligrecextra, Pavlicev 2017, Qiao 2014, Ramilowski 2015, connectomeDB2020, iTALK; NOTCH signalling; cell-cell contact; Signaling by Notch; ligand-receptor; Notch pathway; plasma membrane ligand; putative; stimulation; PMID 22353464, 16921404, 16140393, 18676613, 29910816, 10958687, 23331499
DLK1 (Protein delta homolog 1): listed by Baccin 2019 (via LIANA), CellChatDB (via LIANA), CellChatDB v2, CellPhoneDB (via LIANA), CellPhoneDB v5, CellTalkDB, Cellinker (via LIANA), ConnectomeDB2025, EMBRACE (via LIANA), ICELLNET v2, LIANA consensus, LRdb, NicheNet v1, NicheNet v2, OmniPath ligrecextra, Pavlicev 2017, Ramilowski 2015, connectomeDB2020, iTALK; NOTCH signalling; cell-cell contact; Signaling by Notch; ligand-receptor; Notch pathway; plasma membrane; secreted ligand; inferred from the human pair; literature supported; inhibition; PMID 22353464, 16921404, 21419176
ADAM17 (Disintegrin and metalloproteinase domain-containing protein 17): listed by CellCall (via LIANA), CellTalkDB, Cellinker (via LIANA), EMBRACE (via LIANA), LIANA consensus, LRdb, NicheNet v1, NicheNet v2, OmniPath ligrecextra, Ramilowski 2015, connectomeDB2020, iTALK; plasma membrane ligand; literature supported; predicted; stimulation; PMID 10882063, 9620803, 19601831, 19704010, 19726682
DLK2 (Protein delta homolog 2): listed by Baccin 2019 (via LIANA), CellTalkDB, Cellinker (via LIANA), ConnectomeDB2025, EMBRACE (via LIANA), LIANA consensus, LRdb, NicheNet v2, OmniPath ligrecextra, Ramilowski 2015, connectomeDB2020, iTALK; plasma membrane ligand; inferred from the human pair; literature supported; inhibition; PMID 21419176
MFAP2 (Microfibrillar-associated protein 2): listed by Baccin 2019 (via LIANA), CellTalkDB, Cellinker (via LIANA), ConnectomeDB2025, EMBRACE (via LIANA), LIANA consensus, LRdb, NicheNet v2, OmniPath ligrecextra, Ramilowski 2015, iTALK; inferred from the human pair; literature supported; stimulation; PMID 16492672, 23331499
PSEN1 (Presenilin-1): listed by CellTalkDB, Cellinker (via LIANA), EMBRACE (via LIANA), LIANA consensus, LRdb, NicheNet v1, NicheNet v2, OmniPath ligrecextra, Ramilowski 2015, connectomeDB2020, iTALK; plasma membrane ligand; literature supported; predicted; stimulation; PMID 10077672, 10206645, 12374741, 16713569, 10593990, 28351972, 30598546
CCN3 (CCN family member 3): listed by Baccin 2019 (via LIANA), CellPhoneDB (via LIANA), CellTalkDB, Cellinker (via LIANA), ConnectomeDB2025, EMBRACE (via LIANA), LIANA consensus, NicheNet v2, OmniPath ligrecextra, connectomeDB2020; secreted ligand; stimulation; PMID 15906253, 12050162, 24308033, 23331499, 16713569
MFAP5 (Microfibrillar-associated protein 5): listed by CellTalkDB, Cellinker (via LIANA), ConnectomeDB2025, EMBRACE (via LIANA), LIANA consensus, LRdb, NicheNet v2, OmniPath ligrecextra, Ramilowski 2015, iTALK; inferred from the human pair; literature supported; stimulation; PMID 16492672, 23331499
MFNG (Beta-1,3-N-acetylglucosaminyltransferase manic fringe): listed by CellCall (via LIANA), CellTalkDB, EMBRACE (via LIANA), LIANA consensus, LRdb, NicheNet v2, OmniPath ligrecextra, Ramilowski 2015, connectomeDB2020, iTALK; secreted ligand; literature supported; stimulation; PMID 10935626, 12486116, 16713569
CNTN1 (Contactin-1): listed by CellChatDB v2, CellPhoneDB v5, ConnectomeDB2025, ICELLNET v2, LIANA consensus, NicheNet v1, NicheNet v2, OmniPath ligrecextra, connectomeDB2020; CNTN signalling; cell-cell contact; Signaling by Notch; ligand-receptor; Notch pathway; plasma membrane ligand; inferred from the human pair; predicted; stimulation; PMID 14567914, 16713569, 23331499
RBP3 (Retinol-binding protein 3): listed by Baccin 2019 (via LIANA), CellTalkDB, LIANA consensus, LRdb, NicheNet v2, OmniPath ligrecextra, Ramilowski 2015, connectomeDB2020, iTALK; secreted ligand; literature supported; PMID 26198319, 32196115, 11511084
NOV: listed by LRdb, NicheNet v1, Qiao 2014, Ramilowski 2015, Raredon 2019, iTALK; literature supported; NOTCH; PMID 15906253
ADAM10 (Disintegrin and metalloproteinase domain-containing protein 10): listed by CellTalkDB, Cellinker (via LIANA), LIANA consensus, LRdb, NicheNet v2; PMID 22399336
CNTN6 (Contactin-6): listed by ConnectomeDB2025, LIANA consensus, NicheNet v2, connectomeDB2020; plasma membrane ligand; inferred from the human pair; PMID 15082708
WNT4 (Protein Wnt-4): listed by CellPhoneDB (via LIANA), CellTalkDB, LIANA consensus, NicheNet v2; PMID 32103204
TNF (Tumor necrosis factor): listed by CellPhoneDB (via LIANA), CellTalkDB, LIANA consensus; PMID 32103204
UBA52 (Ubiquitin-ribosomal protein eL40 fusion protein): listed by LRdb, OmniPath ligrecextra, iTALK; PMID 20823234, 25344755, 17909182
APP (Amyloid-beta precursor protein): listed by ConnectomeDB2025, NicheNet v1; predicted; PMID 16118793
LFNG (Beta-1,3-N-acetylglucosaminyltransferase lunatic fringe): listed by CellCall (via LIANA), NicheNet v2
PLXNA1 (Plexin-A1): listed by NicheNet v2, OmniPath ligrecextra; PMID 12050162, 16713569, 15906253
YBX1 (Y-box-binding protein 1): listed by LIANA consensus, connectomeDB2020; secreted ligand; PMID 30321499
BMP4 (Bone morphogenetic protein 4): listed by NicheNet v1; predicted
COMP (Cartilage oligomeric matrix protein): listed by ConnectomeDB2025; inferred from the human pair; PMID 29981303
COPA (Coatomer subunit alpha): listed by NicheNet v1; predicted
EGFL7 (Epidermal growth factor-like protein 7): listed by ConnectomeDB2025; PMID 19503073
FURIN (Furin): listed by NicheNet v2
GZMB (Granzyme B): listed by NicheNet v1; predicted
NID1 (Nidogen-1): listed by NicheNet v1; predicted
NTN1 (Netrin-1): listed by NicheNet v1; predicted
NTN3 (Netrin-3): listed by NicheNet v1; predicted
THBS4 (Thrombospondin-4): listed by ConnectomeDB2025; inferred from the human pair; PMID 23615612
WNT1 (Proto-oncogene Wnt-1): listed by NicheNet v1; predicted